# Small cell lung carcinoma cell line SCC-9
Organism: Homo sapiens
Source: UniProt tissue, tissue

Members (2):
1. CACNA1A, CACNA1D